RHEA:63820: N(1)-(3,4-dihydroxybenzoyl)-N(8),N'(8)-citryl-bis(spermidine) + 3,4-dihydroxybenzoyl-[aryl-carrier protein] = petrobactin + holo-[aryl-carrier protein] + H(+)

Left side:
- N(1)-(3,4-dihydroxybenzoyl)-N(8),N'(8)-citryl-bis(spermidine) [N1-(3,4-dihydroxybenzoyl)-N8,N'8-citryl-bis(spermidine) (2+)]: CHEBI:149594; formula C27H48N6O8, charge 2; SMILES [NH3+]CCC[NH2+]CCCCNC(=O)CC(O)(CC(=O)NCCCC[NH2+]CCCNC(=O)c1ccc(O)c(O)c1)C(=O)[O-]
- 3,4-dihydroxybenzoyl-[aryl-carrier protein]: GENERIC:15941; reactive part O-[S-(3,4-dihydroxybenzoyl)pantetheine-4'-phosphoryl]serine residue (CHEBI:144963)
Right side:
- petrobactin [petrobactin(1+)]: CHEBI:142778; formula C34H51N6O11, charge 1; SMILES O=C(CC(O)(CC(=O)NCCC[NH2+]CCCCNC(=O)c1ccc(O)c(O)c1)C(=O)[O-])NCCC[NH2+]CCCCNC(=O)c1ccc(O)c(O)c1
- holo-[aryl-carrier protein]: GENERIC:15903; reactive part O-(pantetheine-4'-phosphoryl)-L-serine residue (CHEBI:64479)
- H(+) [hydron]: CHEBI:15378; formula H, charge 1; SMILES [H+]
Reaction SMILES (left to right): [NH3+]CCC[NH2+]CCCCNC(=O)CC(O)(CC(=O)NCCCC[NH2+]CCCNC(=O)C1=CC=C(O)C(O)=C1)C(=O)[O-].*N[C@@H](COP(=O)([O-])OCC(C)(C)[C@@H](O)C(=O)NCCC(=O)NCCSC(=O)C1=CC=C(O)C(O)=C1)C(*)=O>>O=C(CC(O)(CC(=O)NCCC[NH2+]CCCCNC(=O)C1=CC=C(O)C(O)=C1)C(=O)[O-])NCCC[NH2+]CCCCNC(=O)C1=CC=C(O)C(O)=C1.*N[C@@H](COP(=O)([O-])OCC(C)(C)[C@@H](O)C(=O)NCCC(=O)NCCS)C(*)=O.[H+]
Status: approved, chemically balanced.
Cross-references: MetaCyc RXN-10679; KEGG R12601

Enzymes curated in Swiss-Prot (1 proteins, 1 organisms):
- Bacillus anthracis: asbE, Petrobactin synthase (Q81RQ5; experimental; PMID:22408253)

Literature: PMID:27425635, PMID:20466767, PMID:22408253, PMID:17346033
